Losartan
Felis catus, Comparative Toxicogenomics Database, MeSH D019808

Losartan results in decreased expression of mRNA:
- EDN3 (PMID 15681704)
